A KEGG ortholog group

[Reactions catalysed]
- 3',5'-Cyclic diGMP + H2O <=> 5'-Phosphoguanylyl(3'->5')guanosine (R08991)

[Pathways]
- Biofilm formation - Vibrio cholerae (map05111)

[Functional classification]
- Enzymes > 3. Hydrolases > 3.1  Acting on ester bonds > 3.1.4  Phosphoric-diester hydrolases > 3.1.4.52  cyclic-guanylate-specific phosphodiesterase

The ortholog described above: c-di-GMP phosphodiesterase
KEGG ortholog K13246
Symbol: vieA
EC: 3.1.4.52

[Cross-references]
- COG: COG0784 COG2197 COG2200
- GO: 0071111

[References]
- Tamayo R et al. The EAL domain protein VieA is a cyclic diguanylate phosphodiesterase. J Biol Chem 280:33324-30 (2005) doi:10.1074/jbc.M506500200
- Lee SH et al. Nucleotide sequence and spatiotemporal expression of the Vibrio cholerae vieSAB genes during infection. J Bacteriol 180:2298-305 (1998) PMID:9573178
